IPO9-AS1 (Homo sapiens): relations recorded in Comparative Toxicogenomics Database

IPO9-AS1 is affected by bisphenol A [PMID 36828454].